Increased DNA damage leading to increased risk of breast cancer (part 2 of 2)
Uncertainties or Inconsistencies
Some studies report carcinogenesis in the absence of hyperplasia (Sinha and Dao 1974) and others do not find increased tumorigenesis from transplanted hyperplasia (Beuving, Bern et al. 1967; Haslam and Bern 1977; Sinha and Dao 1977). The failure of some proliferative foci to form tumors and the regression of some tumors when formed (Haslam and Bern 1977; Purnell 1980; Korkola and Archer 1999) suggests that proliferation may not be sufficient for sustained tumorigenesis in mammary gland.
KE/AO: Increase, ductal hyperplasia
Essentiality is High. Evidence comes from transplant experiments showing that non-proliferating tissue is less tumorigenic than proliferating lesions, and from interventions that reduce both proliferation and tumors. Further evidence comes from animals that are resistant to both mammary gland proliferation and tumors from ionizing radiation. Uncertainty arises from conflicting evidence on the tumorigenicity of hyperplasia, the absence of hyperplasia observed before some tumors, and spontaneous regression of tumors.
Hyperplasia signals the presence of excess proliferation (a key characteristic of cancer cells (Hanahan and Weinberg 2011)) and represents an intermediate phase in the development of tumorigenesis.
Evidence in mammary gland
Multiple studies show that mammary gland proliferates after IR or chemical carcinogen treatment prior to the appearance of mammary tumors. Proliferative nodules and hyperplasia appear in mammary terminal end bud, alveolae, and ducts of rats and mice after exposure to chemical carcinogens (Beuving, Bern et al. 1967; Beuving, Faulkin et al. 1967; Russo, Saby et al. 1977; Purnell 1980) and ionizing radiation (Faulkin, Shellabarger et al. 1967; Ullrich and Preston 1991; Imaoka, Nishimura et al. 2006). Proliferating foci precede the development of tumors (Haslam and Bern 1977; Purnell 1980) and form tumors more effectively than non-proliferating tissue (Deome, Faulkin et al. 1959; Beuving 1968; Rivera, Hill et al. 1981). Adenocarcinomas in rats appear to preferentially form from terminal end bud hyperplasia (Haslam and Bern 1977; Russo, Saby et al. 1977; Purnell 1980), similar to the origin of many breast cancers for humans and for some mice after IR (Medina and Thompson 2000).
Supporting the essentiality of these proliferative processes to tumorigenesis, ACI rats that exhibit no mammary proliferation or hyperplasia following IR are resistant to tumors following IR (Kutanzi, Koturbash et al. 2010). Interventions reducing proliferation in susceptible PyVT and BALB/c mice also reduce mammary tumors (Luo, Fan et al. 2009; Connelly, Barham et al. 2011).
Uncertainties or Inconsistencies
Some studies report carcinogenesis in the absence of hyperplasia (Sinha and Dao 1974) and others do not find increased tumorigenesis from transplanted hyperplasia (Beuving, Bern et al. 1967; Haslam and Bern 1977; Sinha and Dao 1977). The failure of some lesions to form tumors and the regression of some tumors when formed (Haslam and Bern 1977; Purnell 1980; Korkola and Archer 1999) suggests that hyperplasia alone may not be sufficient for sustained tumorigenesis in mammary gland.
KEs: Tissue resident cell activation, Increase, Pro-inflammatory mediators, Leukocyte Recruitment/Activation
Essentiality is Moderate. These key events were reviewed as a group. Evidence comes from using genetic modifications, antibodies, and antioxidants to reduce inflammatory and anti-inflammatory factors. These interventions reduce DNA damage, mutations, and mechanisms contributing to tumorigenesis and invasion. Uncertainty arises from conflicting effects in different genetic backgrounds and in different organs.
Tumors and tumor cells exhibit features of inflammation, and inflammation is generally understood to promote transformation and tumor progression by supporting multiple hallmarks of cancer including oxidative activity and DNA damage, survival and proliferation, angiogenesis, and invasion and metastasis (Iliopoulos, Hirsch et al. 2009; Hanahan and Weinberg 2011; Esquivel-Velazquez, Ostoa-Saloma et al. 2015).
Many of these cancer promoting effects of inflammation can be seen following exposure to ionizing radiation (Bisht, Bradbury et al. 2003; Elahi, Suraweera et al. 2009; Nguyen, Oketch-Rabah et al. 2011; Bouchard, Bouvette et al. 2013; Nguyen, Fredlund et al. 2013; Illa-Bochaca, Ouyang et al. 2014). Inflammatory pathways are commonly activated in breast and mammary cancers following IR (Nguyen, Oketch-Rabah et al. 2011; Nguyen, Fredlund et al. 2013; Illa-Bochaca, Ouyang et al. 2014). Polymorphisms in inflammation genes are associated with breast cancer risk from IR in radiation technologists (Schonfeld, Bhatti et al. 2010) and with susceptibility to intestinal adenoma following IR in mice (Elahi, Suraweera et al. 2009). Cytokines TGF-β and IL6 transform primary human mammospheres and pre-malignant mammary epithelial cell lines in vitro and make them tumorigenic in vivo (Sansone, Storci et al. 2007; Iliopoulos, Hirsch et al. 2009; Nguyen, Oketch-Rabah et al. 2011), and inflammation related factors COX2 and TGF-β are required for the full effect of IR on DNA damage and transformation in vitro and mammary tumor growth and invasion in vivo (Bisht, Bradbury et al. 2003; Nguyen, Oketch-Rabah et al. 2011).
One mechanism of cancer promotion involves oxidative activity and DNA damage: inflammation in response to IR increases oxidative activity in a positive feedback loop leading to increased DNA lesions and mutations. Oxidative activity mediates the increase in inflammatory markers (TNF-a and neutrophil markers) in bladder and kidney (Ozyurt, Cevik et al. 2014), and TNF-a and neutrophils increase oxidative activity (Jackson, Gajewski et al. 1989; Stevens, Bucurenci et al. 1992; Zhang, Zhu et al. 2017). Inflammatory activity from neutrophils and TNF-a and NF-kB-dependent COX2 and NO damage DNA and increase mutations by increasing oxidative activity (Jackson, Gajewski et al. 1989; Zhou, Ivanov et al. 2005). The mutations can be reduced by blocking the inflammatory factors NF-kB, COX2, TNF-a, or nitric oxide, or with antioxidants (Jackson, Gajewski et al. 1989; Zhou, Ivanov et al. 2005; Zhou, Ivanov et al. 2008; Zhang, Zhu et al. 2017). Antibodies to TNF-a or TGF-β reduce DNA damage in bone marrow (Burr, Robinson et al. 2010; Rastogi, Coates et al. 2012) and CHO cells (Han, Chen et al. 2010). Inhibiting TNF-a also reduces genomic instability in directly irradiated (but not bystander) lymphocytes (Moore, Marsden et al. 2005) and in bone marrow of CBA/Ca mice susceptible to IR-induced leukemia but not resistant C57BL/6 mice (Lorimore, Mukherjee et al. 2011). Inhibiting inflammatory factors NF-kB or iNOS reduces IR-induced bystander mutations in lung fibroblasts (Zhou, Ivanov et al. 2008).
Inflammatory pathways activated by IR are also capable of promoting tumor growth and metastasis. Exposure to IR or RONS sensitizes mammary epithelial cells to respond to TGF-β - which is widely activated by IR (Ehrhart, Segarini et al. 1997). IR and TGF-β signaling leads to an epithelial to mesenchymal (EMT)-like transition, which disrupts the expression and distribution of cell adhesion molecules and multicellular organization and promotes invasion (Park, Henshall-Powell et al. 2003; Andarawewa, Erickson et al. 2007; Andarawewa, Costes et al. 2011; Iizuka, Sasatani et al. 2017). This mechanism resembles wound healing (Koh and DiPietro 2011; Perez, Vago et al. 2014; Landen, Li et al. 2016), but also resembles malignancy - invasive breast cancer cell lines overexpress TGF-β and respond to TGF-β with increased invasion (Kim, Kim et al. 2004; Gomes, Terra et al. 2012).
The response to TGF-β likely involves an increase in senescence in fibroblasts. IR-induced senescence releases a suite of signaling molecules including pro-inflammatory IL6 and proteases (MMPs) (Tsai, Chuang et al. 2005; Liakou, Mavrogonatou et al. 2016; Perrott, Wiley et al. 2017). The signaling molecules released by IR-senescent fibroblasts promote the disorganized tissue structure of mammary epithelial cells and the growth, EMT, and invasion of breast cancer epithelial cells or mutant epithelial cells (Tsai, Chuang et al. 2005; Liakou, Mavrogonatou et al. 2016; Perrott, Wiley et al. 2017) and 3D mammary tumor models (Sourisseau, Harrington et al. 2011). The induction of senescence in fibroblasts by IR requires TGF-β (Liakou, Mavrogonatou et al. 2016), and the release of the pro-invasive signaling molecules involves an IL-1 dependent activation of NF-kB (Perrott, Wiley et al. 2017). Senescence following IR also selects for a post-senescent variant of epithelial cell that is more conducive to tumorigenesis (Mukhopadhyay, Costes et al. 2010).
Il6 may play an important function in the carcinogenic response to IR. IL6 is expressed in mouse mammary gland after IR (Bouchard, Bouvette et al. 2013). IL6 is produced by IR-senescent fibroblasts, but may also be expressed by epithelial cells after IR since primary human mammospheres and pre-malignant mammary epithelial cell lines respond to IL6 with increased IL6 expression (Sansone, Storci et al. 2007; Iliopoulos, Hirsch et al. 2009). IL6 promotes the mobility and tumorigenesis of normal and breast cancer epithelial cells (Sansone, Storci et al. 2007; Sasser, Sullivan et al. 2007; Studebaker, Storci et al. 2008; Iliopoulos, Hirsch et al. 2009; Iliopoulos, Jaeger et al. 2010). This activity depends on transcription factor NOTCH3, which supports the renewal of stem-like cell populations (Sansone, Storci et al. 2007), and NOTCH has been implicated in multiple other studies in the proliferative response to IR in mammary epithelia (Nguyen, Oketch-Rabah et al. 2011; Marusyk, Tabassum et al. 2014; Tang, Fernandez-Garcia et al. 2014). The NF-kB/IL6/STAT3 signaling pathway generates cancer stem cells in multiple types of breast cancer cells (Iliopoulos, Hirsch et al. 2009; Iliopoulos, Jaeger et al. 2010; Iliopoulos, Hirsch et al. 2011) and is also implicated in colon and other cancers (Iliopoulos, Jaeger et al. 2010). The inflammation related transcription factor NF-kB also contributes to mammary tumorigenesis and metastasis in PyVt mice, in which mammary tumors are induced by expression of an MMTV-driven oncogene (Connelly, Barham et al. 2011). Interestingly, breast cancer fibroblasts and fibroblasts from common sites of breast cancer metastasis (bone, lung) express IL6. IL6 is required for the growth and tumor promoting effects of these fibroblasts on ER-positive cancer cells in vitro and in vivo. ER-negative breast epithelial cells release autocrine IL6 and may therefore be less dependent on IL6 from fibroblasts, although IL6 also transforms these cells (Sasser, Sullivan et al. 2007; Studebaker, Storci et al. 2008; Iliopoulos, Hirsch et al. 2009).
Inflammation is suspected to play a role in the indirect effects of radiation, in which cells not directly targeted by radiation exhibit effects including DNA damage and RONS (Lorimore and Wright 2003; Mukherjee, Coates et al. 2014; Sprung, Ivashkevich et al. 2015). In addition to the IR-induced release of inflammatory signals that are diffusible and can trigger systemic immune responses, inflammatory factors COX2 and TGF-β are produced in bystander cells that are not directly irradiated but are exposed to irradiated cells or media (Zhou, Ivanov et al. 2005; Zhou, Ivanov et al. 2008; Chai, Calaf et al. 2013; Chai, Lam et al. 2013; Wang, Wu et al. 2015).
Inflammatory factors TGF-β, TNF-a, COX2, and NO are implicated in the RONS (Shao, Folkard et al. 2008; Zhou, Ivanov et al. 2008; Wang, Wu et al. 2015), DNA damage (Dickey, Baird et al. 2009; Han, Chen et al. 2010; Dickey, Baird et al. 2012; Chai, Calaf et al. 2013; Chai, Lam et al. 2013; Wang, Wu et al. 2015) and mutations (Zhou, Ivanov et al. 2005; Zhou, Ivanov et al. 2008) observed in bystander cells and in the appearance of genomic instability (Moore, Marsden et al. 2005; Natarajan, Gibbons et al. 2007; Lorimore, Chrystal et al. 2008; Lorimore, Mukherjee et al. 2011) after IR. Further evidence for inflammation in indirect effects of IR come from tumors arising from mammary epithelial cells transplanted into IR exposed cleared fat pads: inflammation-related genes and pathways are upregulated or enriched in the gene expression patters of these indirectly IR-induced tumors (Nguyen, Oketch-Rabah et al. 2011; Nguyen, Fredlund et al. 2013; Illa-Bochaca, Ouyang et al. 2014).
Evidence in mammary gland
Many of the studies above that link inflammatory signals with increased oxidative activity, senescence, EMT, bystander effects, genomic instability, and tumorigenesis, and metastasis use mammary tissue. Since inflammation-related signals are reported after IR in mammary gland (Barcellos-Hoff, Derynck et al. 1994; Dickey, Baird et al. 2009; Datta, Hyduke et al. 2012; Snijders, Marchetti et al. 2012; Bouchard, Bouvette et al. 2013; Wang, Wu et al. 2015) inflammation likely contributes to many of the effects of IR in this tissue.
Uncertainties or inconsistencies
The effects of inflammation can be both pro and anti-tumorigenic. For example, in addition to TGF-β’s role in EMT, in mammary epithelial cells TGF-β is essential to apoptosis of DNA damaged cells including damage following ionizing radiation (Ewan, Henshall-Powell et al. 2002), thus limiting genomic instability (Maxwell, Fleisch et al. 2008). Inflammatory factors TNF-a and COX2 play a similar role in bone marrow of C57BL/6 mice (Lorimore, Rastogi et al. 2013). By eliminating cells with severe DNA damage and curtailing genomic instability, apoptosis (and therefore TGF-β or TNF-a) limits the appearance of major (possibly carcinogenic) mutations following ionizing radiation. However, apoptosis (and thus TGF-β or TNF-a) can indirectly promote tumorigenesis through compensatory proliferation (Loree, Koturbash et al. 2006; Fogarty and Bergmann 2017).
Genetic background also influences the interaction between inflammation and tumorigenesis. Polymorphisms in inflammatory genes influence susceptibility to intestinal cancer following IR (Elahi, Suraweera et al. 2009). In the SPRET outbred mouse higher baseline TGF-β during development decreases tumor incidence following lower doses of IR (0.1 Gy), possibly by reducing ductal branching and susceptibility (Zhang, Lo et al. 2015). Conversely, the BALB/c mouse susceptible to mammary tumors after IR has a lower baseline TGF-β (and a polymorphism in a DNA damage repair-related gene). Early (4 hours) after low dose (0.075 Gy) IR BALB/c mice have suppressed immune pathways and macrophage response but increased IL6, COX2, and TGF-β pathway activation in mammary gland compared to the tumor-resistant C57BL/6 mouse (Snijders, Marchetti et al. 2012; Bouchard, Bouvette et al. 2013). By 1 week after IR, the BALB/c mice show TGF-β -dependent inflammation in the mammary gland, and by 1 month after IR, their mammary glands show proliferation (Nguyen, Martinez-Ruiz et al. 2011; Snijders, Marchetti et al. 2012), suggesting that TGF-β is associated with inflammation, proliferation, and mammary tumorigenesis in these mice. Consistent with this pattern, BALB/c mice that are heterozygous for TGF-β are more resistant to mammary tumorigenesis following IR (Nguyen, Oketch-Rabah et al. 2011). However, the BALB/c mouse also has a polymorphism in a DNA repair gene associated with IR-induced genomic instability (Yu, Okayasu et al. 2001), making it difficult to distinguish potentially overlapping mechanisms.
While inflammatory signals are associated with bystander effects including DNA damage, genomic instability, and mutation, these effects vary between organs in vivo (Chai, Calaf et al. 2013; Chai, Lam et al. 2013), by genotype (Coates, Rundle et al. 2008; Lorimore, Chrystal et al. 2008; Lorimore, Mukherjee et al. 2011), and by cell type (Chai, Calaf et al. 2013). Further research will be required to identify all the underlying factors determining differences in bystander effects, but one variable is the appearance of a protective apoptotic response to cytokines under some conditions (Lorimore, Mukherjee et al. 2011; Lorimore, Rastogi et al. 2013).
One major piece of conflicting evidence comes from a direct test of the essentiality of inflammation to IR-induced carcinogenesis. In a mouse model of lymphoma, a mutation preventing the PIDD/NEMO dependent activation of NF-kB blocks early IR-induced activation of NF-kB (4-24 h) and production of TNF-a (5-48 h) but not lymphoma, suggesting that activation of these inflammatory factors is not essential in this time period (Bock, Krumschnabel et al. 2013). However, this study examined only day one post-IR time points for NF-kB activity, and did not block production of IL6. Later activation of NF-kB or activation of other inflammation-related factors including IL6 and TGF-β could therefore potentially have contributed to lymphoma.
KE: Increase in RONS
Essentiality is High. The most significant support comes from the relatively large number of studies using antioxidants or other interventions to reduce RONS, which show a reduction in DNA damage and mutations. Additional support comes from experiments increasing external oxidants like H2O2, which show that RONS are independently capable of causing DNA damage and mutations. Uncertainties arise from the smaller effects of RONS on DNA damage compared with ionizing radiation. Mammary gland relevance is less certain due to the relatively few experiments in breast tissue.
Multiple studies support the hypothesis that elevated RONS is a key part of the adverse outcome pathway for breast cancer from ionizing radiation. The strongest evidence comes from studies showing that reducing RONS also reduces DNA damage in irradiated cells and bystander cells, including genomic instability observed at later time points after IR. Free radical and NADPH oxidase inhibitors reduce the effect of IR on DNA nucleotide damage, double strand breaks, chromosomal damage, and mutations in isolated DNA and cultured cells (Winyard, Faux et al. 1992; Douki, Ravanat et al. 2006; Choi, Kang et al. 2007; Jones, Riggs et al. 2007; Ameziane-El-Hassani, Boufraqech et al. 2010; Ameziane-El-Hassani, Talbot et al. 2015; Manna, Das et al. 2015) and on nucleotide damage and double strand breaks in vivo (Pazhanisamy, Li et al. 2011; Ozyurt, Cevik et al. 2014). RONS reduction after ionizing radiation also reduces genomic instability in animals and in cloned cell lines (Dayal, Martin et al. 2008; Dayal, Martin et al. 2009; Pazhanisamy, Li et al. 2011; Bensimon, Biard et al. 2016). RONS are similarly implicated in IR effects in bystander cells. Antioxidants (including a nitric oxide scavenger) and oxidase inhibitors added before or after radiation reduce micronuclei and gamma-H2AX formation in bystander cells (Azzam, De Toledo et al. 2002; Yang, Asaad et al. 2005; Yang, Anzenberg et al. 2007). Antioxidant activity also reduces the inflammatory response to IR in animals and cultured skin cells (Berruyer, Martin et al. 2004; Das, Manna et al. 2014; Ozyurt, Cevik et al. 2014; Haddadi, Rezaeyan et al. 2017; Zhang, Zhu et al. 2017).
RONS are sufficient to trigger subsequent key events in this AOP. Extracellularly applied or intracellularly generated ROS (which also facilitates the formation of RNS) are capable of creating DNA damage in vitro including base damage, single and double strand breaks, and chromosomal damage (Oya, Yamamoto et al. 1986; Dahm-Daphi, Sass et al. 2000; Nakamura, Purvis et al. 2003; Gradzka and Iwanenko 2005; Ismail, Nystrom et al. 2005; Driessens, Versteyhe et al. 2009; Berdelle, Nikolova et al. 2011; Lorat, Brunner et al. 2015; Stanicka, Russell et al. 2015) and mutations (Sandhu and Birnboim 1997; Ameziane-El-Hassani, Boufraqech et al. 2010; Seager, Shah et al. 2012; Sharma, Collins et al. 2016). Similarly, decreased antioxidant activity and higher RONS is observed in cells with genomic instability (Dayal, Martin et al. 2008; Buonanno, de Toledo et al. 2011). To our knowledge, no experiments have tested whether elevating intracellular RONS alone in one group of cells can cause bystander effects in another.
Evidence in Mammary Gland
The increase of RONS following IR has been shown in a wide range of cells, in vivo and in vitro, including epithelial cells, and in two studies in mammary epithelial cells (Jones, Riggs et al. 2007; Bensimon, Biard et al. 2016). Both mammary cell studies also show increased RONS and DNA damage over a day after IR in vitro and link DNA damage with elevated RONS.
Uncertainties or Inconsistencies
The mitigating effects of antioxidants on IR-generated DNA damage support the essentiality of RONS in producing DNA damage and mutations. However, externally applied RONS is less effective than IR at generating double strand breaks and mutations (Sandhu and Birnboim 1997; Dahm-Daphi, Sass et al. 2000; Gradzka and Iwanenko 2005; Ismail, Nystrom et al. 2005). One possible explanation for this discrepancy is that IR may elicit a higher concentration of localized RONS than can be achieved with external application of H2O2. IR deposits energy and oxidizes molecules within a relatively small area over a rapid timescale potentially permitting a very high local concentration which could precede or overwhelm local buffering capacity. In contrast, extracellularly applied H2O2 would interact with many antioxidants and other molecules on its way to the nucleus, where the concentration would slowly reach a lower steady state.
As expected for RONS as a key event for DNA damage from IR, DNA damage from IR and H2O2 are additive in cells (Dahm-Daphi, Sass et al. 2000; Driessens, Versteyhe et al. 2009). Unexpectedly however, inhibiting glutathione (which should increase or sustain the effects of RONS), increases DNA damage from H2O2 but not IR. This lack of effect of glutathione inhibition on IR conflicts with multiple studies showing decreased DNA damage from IR with anti-oxidants. One possible explanation is that the concentration or reaction rate of glutathione is already inadequate to buffer the elevated RONS from IR, so further inhibition has no measurable effect.

Potential applications:
Because of the long latency of mammary tumors, the two-year rodent carcinogenicity bioassay is the primary assay for the adverse outcome of breast cancer. The assay is included in the OECD Test No. 451 and 453 for carcinogenicity and combined toxicity and carcinogenicity. Mammary tumors are also reported in short term, sub-chronic, and chronic toxicity tests, but these tests are less sensitive due to their shorter duration.
This AOP is relevant to guideline tests addressing DNA damage and mutation. MIE2: Increase in DNA damage is relevant to OECD Test Nos. 473, 475, 483, 487, and 489, which detect DNA damage in the form of single and double strand breaks, chromosomal damage and micronuclei, as well as some forms of nucleotide damage. KE1: Increase in mutation is relevant to OECD Test Nos. 471, 476, 488, and 490 for in vitro and in vivo mutations. To our knowledge no guideline tests address increases in RONS, proliferation, or inflammation, although some in vitro tests in ToxCast or in development elsewhere may reflect changes in these key events.

References:
Ameziane-El-Hassani, R., M. Boufraqech, et al. (2010). "Role of H2O2 in RET/PTC1 chromosomal rearrangement produced by ionizing radiation in human thyroid cells." Cancer Res 70(10): 4123-4132.
Ameziane-El-Hassani, R., M. Talbot, et al. (2015). "NADPH oxidase DUOX1 promotes long-term persistence of oxidative stress after an exposure to irradiation." Proceedings of the National Academy of Sciences of the United States of America 112(16): 5051-5056.
Andarawewa, K. L., S. V. Costes, et al. (2011). "Lack of radiation dose or quality dependence of epithelial-to-mesenchymal transition (EMT) mediated by transforming growth factor beta." International journal of radiation oncology, biology, physics 79(5): 1523-1531.
Andarawewa, K. L., A. C. Erickson, et al. (2007). "Ionizing radiation predisposes nonmalignant human mammary epithelial cells to undergo transforming growth factor beta induced epithelial to mesenchymal transition." Cancer Res 67(18): 8662-8670.
Andrieu, N., D. F. Easton, et al. (2006). "Effect of chest X-rays on the risk of breast cancer among BRCA1/2 mutation carriers in the international BRCA1/2 carrier cohort study: a report from the EMBRACE, GENEPSO, GEO-HEBON, and IBCCS Collaborators' Group." Journal of clinical oncology : official journal of the American Society of Clinical Oncology 24(21): 3361-3366.
Azzam, E. I., S. M. De Toledo, et al. (2002). "Oxidative metabolism modulates signal transduction and micronucleus formation in bystander cells from alpha-particle-irradiated normal human fibroblast cultures." Cancer research 62(19): 5436-5442.
Barcellos-Hoff, M. H. (2013). "Does microenvironment contribute to the etiology of estrogen receptor-negative breast cancer?" Clin Cancer Res 19(3): 541-548.
Barcellos-Hoff, M. H., R. Derynck, et al. (1994). "Transforming growth factor-beta activation in irradiated murine mammary gland." J Clin Invest 93(2): 892-899.
Barcellos-Hoff, M. H. and S. A. Ravani (2000). "Irradiated mammary gland stroma promotes the expression of tumorigenic potential by unirradiated epithelial cells." Cancer Res 60(5): 1254-1260.
Begg, C. B., I. Ostrovnaya, et al. (2016). "Clonal relationships between lobular carcinoma in situ and other breast malignancies." Breast cancer research : BCR 18(1): 66.
Bensimon, J., D. Biard, et al. (2016). "Forced extinction of CD24 stem-like breast cancer marker alone promotes radiation resistance through the control of oxidative stress." Mol Carcinog 55(3): 245-254.
Berdelle, N., T. Nikolova, et al. (2011). "Artesunate induces oxidative DNA damage, sustained DNA double-strand breaks, and the ATM/ATR damage response in cancer cells." Molecular cancer therapeutics 10(12): 2224-2233.
Bernstein, J. L., R. W. Haile, et al. (2010). "Radiation exposure, the ATM Gene, and contralateral breast cancer in the women's environmental cancer and radiation epidemiology study." Journal of the National Cancer Institute 102(7): 475-483.
Bernstein, J. L., D. C. Thomas, et al. (2013). "Contralateral breast cancer after radiotherapy among BRCA1 and BRCA2 mutation carriers: a WECARE study report." European journal of cancer 49(14): 2979-2985.
Berruyer, C., F. M. Martin, et al. (2004). "Vanin-1-/- mice exhibit a glutathione-mediated tissue resistance to oxidative stress." Mol Cell Biol 24(16): 7214-7224.
Beuving, L. J. (1968). "Mammary tumor formation within outgrowths of transplanted hyperplastic nodules from carcinogen-treated rats." Journal of the National Cancer Institute 40(6): 1287-1291.
Beuving, L. J., H. A. Bern, et al. (1967). "Occurrence and Transplantation of Carcinogen-Induced Hyperplastic Nodules in Fischer Rats2." JNCI: Journal of the National Cancer Institute 39(3): 431-447.
Beuving, L. J., J. L. J. Faulkin, et al. (1967). "Hyperplastic Lesions in the Mammary Glands of Sprague-Dawley Rats After 7,12-Dimethylbenz[a]anthracene Treatment2." JNCI: Journal of the National Cancer Institute 39(3): 423-429.
Bisht, K. S., C. M. Bradbury, et al. (2003). "Inhibition of cyclooxygenase-2 with NS-398 and the prevention of radiation-induced transformation, micronuclei formation and clonogenic cell death in C3H 10T1/2 cells." Int J Radiat Biol 79(11): 879-888.
Bock, F. J., G. Krumschnabel, et al. (2013). "Loss of PIDD limits NF-kappaB activation and cytokine production but not cell survival or transformation after DNA damage." Cell death and differentiation 20(4): 546-557.
Bouchard, G., G. Bouvette, et al. (2013). "Pre-irradiation of mouse mammary gland stimulates cancer cell migration and development of lung metastases." British journal of cancer 109(7): 1829-1838.
Broeks, A., L. M. Braaf, et al. (2007). "Identification of women with an increased risk of developing radiation-induced breast cancer: a case only study." Breast cancer research : BCR 9(2): R26.
Broerse, J. J., L. A. Hennen, et al. (1987). "Mammary carcinogenesis in different rat strains after irradiation and hormone administration." Int J Radiat Biol Relat Stud Phys Chem Med 51(6): 1091-1100.
Brooks, J. D., S. N. Teraoka, et al. (2012). "Variants in activators and downstream targets of ATM, radiation exposure, and contralateral breast cancer risk in the WECARE study." Human mutation 33(1): 158-164.
Buonanno, M., S. M. de Toledo, et al. (2011). "Long-term consequences of radiation-induced bystander effects depend on radiation quality and dose and correlate with oxidative stress." Radiation research 175(4): 405-415.
Burr, K. L., J. I. Robinson, et al. (2010). "Radiation-induced delayed bystander-type effects mediated by hemopoietic cells." Radiation research 173(6): 760-768.
CGAN (Cancer Genome Atlas Network) (2012). "Comprehensive molecular portraits of human breast tumours." Nature 490(7418): 61-70.
Chai, Y., G. M. Calaf, et al. (2013). "Radiation induced COX-2 expression and mutagenesis at non-targeted lung tissues of gpt delta transgenic mice." British journal of cancer 108(1): 91-98.
Chai, Y., R. K. Lam, et al. (2013). "Radiation-induced non-targeted response in vivo: role of the TGFbeta-TGFBR1-COX-2 signalling pathway." Br J Cancer 108(5): 1106-1112.
Choi, K. M., C. M. Kang, et al. (2007). "Ionizing radiation-induced micronucleus formation is mediated by reactive oxygen species that are produced in a manner dependent on mitochondria, Nox1, and JNK." Oncol Rep 17(5): 1183-1188.
Clifton, K. H., J. Yasukawa-Barnes, et al. (1985). "Irradiation and prolactin effects on rat mammary carcinogenesis: intrasplenic pituitary and estrone capsule implants." Journal of the National Cancer Institute 75(1): 167-175.
Coates, P. J., J. K. Rundle, et al. (2008). "Indirect macrophage responses to ionizing radiation: implications for genotype-dependent bystander signaling." Cancer Res 68(2): 450-456.
Connelly, L., W. Barham, et al. (2011). "Inhibition of NF-kappa B activity in mammary epithelium increases tumor latency and decreases tumor burden." Oncogene 30(12): 1402-1412.
Cronkite, E. P., C. J. Shellabarger, et al. (1960). "Studies on radiation-induced mammary gland neoplasia in the rat. I. The role of the ovary in the neoplastic response of the breast tissue to total- or partial-body x-irradiation." Radiation research 12: 81-93.
Dahm-Daphi, J., C. Sass, et al. (2000). "Comparison of biological effects of DNA damage induced by ionizing radiation and hydrogen peroxide in CHO cells." International journal of radiation biology 76(1): 67-75.
Daino, K., M. Nishimura, et al. (2018). "Epigenetic dysregulation of key developmental genes in radiation-induced rat mammary carcinomas." Int J Cancer 143(2): 343-354.
Das, U., K. Manna, et al. (2014). "Role of ferulic acid in the amelioration of ionizing radiation induced inflammation: a murine model." PLoS One 9(5): e97599.
Datta, K., D. R. Hyduke, et al. (2012). "Exposure to ionizing radiation induced persistent gene expression changes in mouse mammary gland." Radiat Oncol 7: 205.
Dayal, D., S. M. Martin, et al. (2008). "Hydrogen peroxide mediates the radiation-induced mutator phenotype in mammalian cells." Biochem J 413(1): 185-191.
Dayal, D., S. M. Martin, et al. (2009). "Mitochondrial complex II dysfunction can contribute significantly to genomic instability after exposure to ionizing radiation." Radiation research 172(6): 737-745.
de Ostrovich, K. K., I. Lambertz, et al. (2008). "Paracrine overexpression of insulin-like growth factor-1 enhances mammary tumorigenesis in vivo." The American journal of pathology 173(3): 824-834.
Denissova, N. G., C. M. Nasello, et al. (2012). "Resveratrol protects mouse embryonic stem cells from ionizing radiation by accelerating recovery from DNA strand breakage." Carcinogenesis 33(1): 149-155.
Deome, K. B., L. J. Faulkin, Jr., et al. (1959). "Development of mammary tumors from hyperplastic alveolar nodules transplanted into gland-free mammary fat pads of female C3H mice." Cancer Res 19(5): 515-520.
Dickey, J. S., B. J. Baird, et al. (2012). "Susceptibility to bystander DNA damage is influenced by replication and transcriptional activity." Nucleic acids research 40(20): 10274-10286.
Dickey, J. S., B. J. Baird, et al. (2009). "Intercellular communication of cellular stress monitored by gamma-H2AX induction." Carcinogenesis 30(10): 1686-1695.
Douki, T., J. L. Ravanat, et al. (2006). "Minor contribution of direct ionization to DNA base damage inducedby heavy ions." International journal of radiation biology 82(2): 119-127.
Driessens, N., S. Versteyhe, et al. (2009). "Hydrogen peroxide induces DNA single- and double-strand breaks in thyroid cells and is therefore a potential mutagen for this organ." Endocrine-related cancer 16(3): 845-856.
Ehrhart, E. J., P. Segarini, et al. (1997). "Latent transforming growth factor beta1 activation in situ: quantitative and functional evidence after low-dose gamma-irradiation." FASEB journal : official publication of the Federation of American Societies for Experimental Biology 11(12): 991-1002.
Elahi, E., N. Suraweera, et al. (2009). "Five quantitative trait loci control radiation-induced adenoma multiplicity in Mom1R Apc Min/+ mice." PLoS One 4(2): e4388.
Esquivel-Velazquez, M., P. Ostoa-Saloma, et al. (2015). "The role of cytokines in breast cancer development and progression." J Interferon Cytokine Res 35(1): 1-16.
Ewan, K. B., R. L. Henshall-Powell, et al. (2002). "Transforming growth factor-beta1 mediates cellular response to DNA damage in situ." Cancer Res 62(20): 5627-5631.
Faulkin, J. L. J., C. J. Shellabarger, et al. (1967). "Hyperplastic Lesions of Sprague-Dawley Rat Mammary Glands After X Irradiation2." JNCI: Journal of the National Cancer Institute 39(3): 449-459.
Fibach, E. and E. A. Rachmilewitz (2015). "The Effect of Fermented Papaya Preparation on Radioactive Exposure." Radiation research 184(3): 304-313.
Fogarty, C. E. and A. Bergmann (2017). "Killers creating new life: caspases drive apoptosis-induced proliferation in tissue repair and disease." Cell death and differentiation 24(8): 1390-1400.
Francis, S. M., J. Bergsied, et al. (2009). "A functional connection between pRB and transforming growth factor beta in growth inhibition and mammary gland development." Molecular and cellular biology 29(16): 4455-4466.
Francis, S. M., S. Chakrabarti, et al. (2011). "A context-specific role for retinoblastoma protein-dependent negative growth control in suppressing mammary tumorigenesis." PLoS One 6(2): e16434.
Garraway, L. A. and E. S. Lander (2013). "Lessons from the cancer genome." Cell 153(1): 17-37.
Gomes, L. R., L. F. Terra, et al. (2012). "TGF-beta1 modulates the homeostasis between MMPs and MMP inhibitors through p38 MAPK and ERK1/2 in highly invasive breast cancer cells." BMC Cancer 12: 26.
Gradzka, I. and T. Iwanenko (2005). "A non-radioactive, PFGE-based assay for low levels of DNA double-strand breaks in mammalian cells." DNA repair 4(10): 1129-1139.
Greenman, C., P. Stephens, et al. (2007). "Patterns of somatic mutation in human cancer genomes." Nature 446(7132): 153-158.
Gustin, J. P., B. Karakas, et al. (2009). "Knockin of mutant PIK3CA activates multiple oncogenic pathways." Proceedings of the National Academy of Sciences of the United States of America 106(8): 2835-2840.
Haag, J. D., L. C. Hsu, et al. (1996). "Allelic imbalance in mammary carcinomas induced by either 7,12-dimethylbenz[a]anthracene or ionizing radiation in rats carrying genes conferring differential susceptibilities to mammary carcinogenesis." Mol Carcinog 17(3): 134-143.
Haddadi, G. H., A. Rezaeyan, et al. (2017). "Hesperidin as Radioprotector against Radiation-induced Lung Damage in Rat: A Histopathological Study." J Med Phys 42(1): 25-32.
Haegele, A. D., P. Wolfe, et al. (1998). "X-radiation induces 8-hydroxy-2'-deoxyguanosine formation in vivo in rat mammary gland DNA." Carcinogenesis 19(7): 1319-1321.
Han, W., S. Chen, et al. (2010). "Nitric oxide mediated DNA double strand breaks induced in proliferating bystander cells after alpha-particle irradiation." Mutation research 684(1-2): 81-89.
Hanahan, D. and R. A. Weinberg (2011). "Hallmarks of cancer: the next generation." Cell 144(5): 646-674.
Haslam, S. Z. and H. A. Bern (1977). "Histopathogenesis of 7,12-diemthylbenz(a)anthracene-induced rat mammary tumors." Proceedings of the National Academy of Sciences of the United States of America 74(9): 4020-4024.
Hernandez, L., M. Terradas, et al. (2013). "Increased mammogram-induced DNA damage in mammary epithelial cells aged in vitro." PLoS One 8(5): e63052.
Holtzman, S., J. P. Stone, et al. (1979). "Synergism of diethylstilbestrol and radiation in mammary carcinogenesis in female F344 rats." Journal of the National Cancer Institute 63(4): 1071-1074.
Holtzman, S., J. P. Stone, et al. (1981). "Synergism of estrogens and X-rays in mammary carcinogenesis in female ACI rats." Journal of the National Cancer Institute 67(2): 455-459.
Iizuka, D., M. Sasatani, et al. (2017). "Hydrogen Peroxide Enhances TGFbeta-mediated Epithelial-to-Mesenchymal Transition in Human Mammary Epithelial MCF-10A Cells." Anticancer Res 37(3): 987-995.
Iliopoulos, D., H. A. Hirsch, et al. (2009). "An epigenetic switch involving NF-kappaB, Lin28, Let-7 MicroRNA, and IL6 links inflammation to cell transformation." Cell 139(4): 693-706.
Iliopoulos, D., H. A. Hirsch, et al. (2011). "Inducible formation of breast cancer stem cells and their dynamic equilibrium with non-stem cancer cells via IL6 secretion." Proceedings of the National Academy of Sciences of the United States of America 108(4): 1397-1402.
Iliopoulos, D., S. A. Jaeger, et al. (2010). "STAT3 activation of miR-21 and miR-181b-1 via PTEN and CYLD are part of the epigenetic switch linking inflammation to cancer." Mol Cell 39(4): 493-506.
Illa-Bochaca, I., H. Ouyang, et al. (2014). "Densely ionizing radiation acts via the microenvironment to promote aggressive Trp53-null mammary carcinomas." Cancer Res 74(23): 7137-7148.
Imaoka, T., M. Nishimura, et al. (2006). "Persistent cell proliferation of terminal end buds precedes radiation-induced rat mammary carcinogenesis." In Vivo 20(3): 353-358.
Inano, H., K. Suzuki, et al. (1991). "Pregnancy-dependent initiation in tumorigenesis of Wistar rat mammary glands by 60Co-irradiation." Carcinogenesis 12(6): 1085-1090.
Inano, H., K. Suzuki, et al. (1996). "Relationship between induction of mammary tumors and change of testicular functions in male rats following gamma-ray irradiation and/or diethylstilbestrol." Carcinogenesis 17(2): 355-360.
Ismail, I. H., S. Nystrom, et al. (2005). "Activation of ataxia telangiectasia mutated by DNA strand break-inducing agents correlates closely with the number of DNA double strand breaks." J Biol Chem 280(6): 4649-4655.
Jackson, J. H., E. Gajewski, et al. (1989). "Damage to the bases in DNA induced by stimulated human neutrophils." J Clin Invest 84(5): 1644-1649.
Jones, J. A., P. K. Riggs, et al. (2007). "Ionizing radiation-induced bioeffects in space and strategies to reduce cellular injury and carcinogenesis." Aviat Space Environ Med 78(4 Suppl): A67-78.
Kim, E. S., M. S. Kim, et al. (2004). "TGF-beta-induced upregulation of MMP-2 and MMP-9 depends on p38 MAPK, but not ERK signaling in MCF10A human breast epithelial cells." Int J Oncol 25(5): 1375-1382.
Koh, T. J. and L. A. DiPietro (2011). "Inflammation and wound healing: the role of the macrophage." Expert Rev Mol Med 13: e23.
Korkaya, H., A. Paulson, et al. (2009). "Regulation of mammary stem/progenitor cells by PTEN/Akt/beta-catenin signaling." PLoS biology 7(6): e1000121.
Korkola, J. E. and M. C. Archer (1999). "Resistance to mammary tumorigenesis in Copenhagen rats is associated with the loss of preneoplastic lesions." Carcinogenesis 20(2): 221-227.
Kutanzi, K. R., I. Koturbash, et al. (2010). "Imbalance between apoptosis and cell proliferation during early stages of mammary gland carcinogenesis in ACI rats." Mutation research 694(1-2): 1-6.
Landen, N. X., D. Li, et al. (2016). "Transition from inflammation to proliferation: a critical step during wound healing." Cellular and molecular life sciences : CMLS 73(20): 3861-3885.
Lemon, H. M., P. F. Kumar, et al. (1989). "Inhibition of radiogenic mammary carcinoma in rats by estriol or tamoxifen." Cancer 63(9): 1685-1692.
Liakou, E., E. Mavrogonatou, et al. (2016). "Ionizing radiation-mediated premature senescence and paracrine interactions with cancer cells enhance the expression of syndecan 1 in human breast stromal fibroblasts: the role of TGF-beta." Aging (Albany NY) 8(8): 1650-1669.
Little, M. P. (2009). "Heterogeneity of variation of relative risk by age at exposure in the Japanese atomic bomb survivors." Radiation and environmental biophysics 48(3): 253-262.
Lorat, Y., C. U. Brunner, et al. (2015). "Nanoscale analysis of clustered DNA damage after high-LET irradiation by quantitative electron microscopy--the heavy burden to repair." DNA repair 28: 93-106.
Loree, J., I. Koturbash, et al. (2006). "Radiation-induced molecular changes in rat mammary tissue: possible implications for radiation-induced carcinogenesis." International journal of radiation biology 82(11): 805-815.
Lorimore, S. A., J. A. Chrystal, et al. (2008). "Chromosomal instability in unirradiated hemaopoietic cells induced by macrophages exposed in vivo to ionizing radiation." Cancer Res 68(19): 8122-8126.
Lorimore, S. A., D. Mukherjee, et al. (2011). "Long-lived inflammatory signaling in irradiated bone marrow is genome dependent." Cancer Res 71(20): 6485-6491.
Lorimore, S. A., S. Rastogi, et al. (2013). "The influence of p53 functions on radiation-induced inflammatory bystander-type signaling in murine bone marrow." Radiation research 179(4): 406-415.
Lorimore, S. A. and E. G. Wright (2003). "Radiation-induced genomic instability and bystander effects: related inflammatory-type responses to radiation-induced stress and injury? A review." Int J Radiat Biol 79(1): 15-25.
Lumniczky, K. and G. Safrany (2015). "The impact of radiation therapy on the antitumor immunity: local effects and systemic consequences." Cancer Lett 356(1): 114-125.
Luo, M., H. Fan, et al. (2009). "Mammary epithelial-specific ablation of the focal adhesion kinase suppresses mammary tumorigenesis by affecting mammary cancer stem/progenitor cells." Cancer research 69(2): 466-474.
Maffini, M. V., J. M. Calabro, et al. (2005). "Stromal regulation of neoplastic development: age-dependent normalization of neoplastic mammary cells by mammary stroma." Am J Pathol 167(5): 1405-1410.
Maffini, M. V., A. M. Soto, et al. (2004). "The stroma as a crucial target in rat mammary gland carcinogenesis." J Cell Sci 117(Pt 8): 1495-1502.
Manna, K., U. Das, et al. (2015). "Naringin inhibits gamma radiation-induced oxidative DNA damage and inflammation, by modulating p53 and NF-kappaB signaling pathways in murine splenocytes." Free Radic Res 49(4): 422-439.
Martins, C. P., L. Brown-Swigart, et al. (2006). "Modeling the therapeutic efficacy of p53 restoration in tumors." Cell 127(7): 1323-1334.
Marusyk, A., D. P. Tabassum, et al. (2014). "Non-cell-autonomous driving of tumour growth supports sub-clonal heterogeneity." Nature 514(7520): 54-58.
Maxwell, C. A., M. C. Fleisch, et al. (2008). "Targeted and nontargeted effects of ionizing radiation that impact genomic instability." Cancer Res 68(20): 8304-8311.
McDaniel, S. M., K. K. Rumer, et al. (2006). "Remodeling of the mammary microenvironment after lactation promotes breast tumor cell metastasis." Am J Pathol 168(2): 608-620.
Medina, D. and H. J. Thompson (2000). A Comparison of the Salient Features of Mouse, Rat, and Human Mammary Tumorigenesis. Methods in Mammary Gland Biology and Breast Cancer Research. M. M. Ip and B. B. Asch. Boston, MA, Springer US: 31-36.
Millikan, R. C., J. S. Player, et al. (2005). "Polymorphisms in DNA repair genes, medical exposure to ionizing radiation, and breast cancer risk." Cancer epidemiology, biomarkers & prevention : a publication of the American Association for Cancer Research, cosponsored by the American Society of Preventive Oncology 14(10): 2326-2334.
Moore, S. R., S. Marsden, et al. (2005). "Genomic instability in human lymphocytes irradiated with individual charged particles: involvement of tumor necrosis factor alpha in irradiated cells but not bystander cells." Radiation research 163(2): 183-190.
Mukherjee, D., P. J. Coates, et al. (2014). "Responses to ionizing radiation mediated by inflammatory mechanisms." J Pathol 232(3): 289-299.
Mukhopadhyay, R., S. V. Costes, et al. (2010). "Promotion of variant human mammary epithelial cell outgrowth by ionizing radiation: an agent-based model supported by in vitro studies." Breast cancer research : BCR 12(1): R11.
Nakamura, J., E. R. Purvis, et al. (2003). "Micromolar concentrations of hydrogen peroxide induce oxidative DNA lesions more efficiently than millimolar concentrations in mammalian cells." Nucleic acids research 31(6): 1790-1795.
Natarajan, M., C. F. Gibbons, et al. (2007). "Oxidative stress signalling: a potential mediator of tumour necrosis factor alpha-induced genomic instability in primary vascular endothelial cells." Br J Radiol 80 Spec No 1: S13-22.
Nguyen, D. H., E. Fredlund, et al. (2013). "Murine microenvironment metaprofiles associate with human cancer etiology and intrinsic subtypes." Clin Cancer Res 19(6): 1353-1362.
Nguyen, D. H., H. Martinez-Ruiz, et al. (2011). "Consequences of epithelial or stromal TGFbeta1 depletion in the mammary gland." J Mammary Gland Biol Neoplasia 16(2): 147-155.
Nguyen, D. H., H. A. Oketch-Rabah, et al. (2011). "Radiation acts on the microenvironment to affect breast carcinogenesis by distinct mechanisms that decrease cancer latency and affect tumor type." Cancer Cell 19(5): 640-651.
Oya, Y., K. Yamamoto, et al. (1986). "The biological activity of hydrogen peroxide. I. Induction of chromosome-type aberrations susceptible to inhibition by scavengers of hydroxyl radicals in human embryonic fibroblasts." Mutation research 172(3): 245-253.
Ozyurt, H., O. Cevik, et al. (2014). "Quercetin protects radiation-induced DNA damage and apoptosis in kidney and bladder tissues of rats." Free Radic Res 48(10): 1247-1255.
Padula, G., M. V. Ponzinibbio, et al. (2016). "Possible radioprotective effect of folic acid supplementation on low dose ionizing radiation-induced genomic instability in vitro." Indian J Exp Biol 54(8): 537-543.
Park, C. C., R. L. Henshall-Powell, et al. (2003). "Ionizing radiation induces heritable disruption of epithelial cell interactions." Proc Natl Acad Sci U S A 100(19): 10728-10733.
Pazhanisamy, S. K., H. Li, et al. (2011). "NADPH oxidase inhibition attenuates total body irradiation-induced haematopoietic genomic instability." Mutagenesis 26(3): 431-435.
Perez, D. A., J. P. Vago, et al. (2014). "Switching off key signaling survival molecules to switch on the resolution of inflammation." Mediators Inflamm 2014: 829851.
Perrott, K. M., C. D. Wiley, et al. (2017). "Apigenin suppresses the senescence-associated secretory phenotype and paracrine effects on breast cancer cells." Geroscience 39(2): 161-173.
Peterson, N. C., M. D. Servinsky, et al. (2005). "Tamoxifen resistance and Her2/neu expression in an aged, irradiated rat breast carcinoma model." Carcinogenesis 26(9): 1542-1552.
Pijpe, A., N. Andrieu, et al. (2012). "Exposure to diagnostic radiation and risk of breast cancer among carriers of BRCA1/2 mutations: retrospective cohort study (GENE-RAD-RISK)." BMJ 345: e5660.
Podsypanina, K., K. Politi, et al. (2008). "Oncogene cooperation in tumor maintenance and tumor recurrence in mouse mammary tumors induced by Myc and mutant Kras." Proceedings of the National Academy of Sciences of the United States of America 105(13): 5242-5247.
Poirier, M. C. and F. A. Beland (1994). "DNA adduct measurements and tumor incidence during chronic carcinogen exposure in rodents." Environmental health perspectives 102 Suppl 6: 161-165.
Purnell, D. M. (1980). "The relationship of terminal duct hyperplasia to mammary carcinoma in 7,12-dimethylbenz(alpha)anthracene-treated LEW/Mai rats." The American journal of pathology 98(2): 311-324.
Radice, G. L., M. C. Ferreira-Cornwell, et al. (1997). "Precocious mammary gland development in P-cadherin-deficient mice." The Journal of cell biology 139(4): 1025-1032.
Rastogi, S., P. J. Coates, et al. (2012). "Bystander-type effects mediated by long-lived inflammatory signaling in irradiated bone marrow." Radiation research 177(3): 244-250.
Rivera, E. M., S. D. Hill, et al. (1981). "Organ culture passage enhances the oncogenicity of carcinogen-induced hyperplastic mammary nodules." In vitro 17(2): 159-166.
Russo, I. H. and J. Russo (1996). "Mammary gland neoplasia in long-term rodent studies." Environmental health perspectives 104(9): 938-967.
Russo, J., J. Saby, et al. (1977). "Pathogenesis of Mammary Carcinomas Induced in Rats by 7, 12-Dimethylbenz[a]anthracene2." JNCI: Journal of the National Cancer Institute 59(2): 435-445.
Sandhu, J. K. and H. C. Birnboim (1997). "Mutagenicity and cytotoxicity of reactive oxygen and nitrogen species in the MN-11 murine tumor cell line." Mutation research 379(2): 241-252.
Sansone, P., G. Storci, et al. (2007). "IL-6 triggers malignant features in mammospheres from human ductal breast carcinoma and normal mammary gland." J Clin Invest 117(12): 3988-4002.
Sasser, A. K., N. J. Sullivan, et al. (2007). "Interleukin-6 is a potent growth factor for ER-alpha-positive human breast cancer." FASEB journal : official publication of the Federation of American Societies for Experimental Biology 21(13): 3763-3770.
Schonfeld, S. J., P. Bhatti, et al. (2010). "Polymorphisms in oxidative stress and inflammation pathway genes, low-dose ionizing radiation, and the risk of breast cancer among US radiologic technologists." Cancer Causes Control 21(11): 1857-1866.
Schreiber, R. D., L. J. Old, et al. (2011). "Cancer immunoediting: integrating immunity's roles in cancer suppression and promotion." Science 331(6024): 1565-1570.
Seager, A. L., U. K. Shah, et al. (2012). "Pro-oxidant induced DNA damage in human lymphoblastoid cells: homeostatic mechanisms of genotoxic tolerance." Toxicological sciences : an official journal of the Society of Toxicology 128(2): 387-397.
Segaloff, A. and W. S. Maxfield (1971). "The synergism between radiation and estrogen in the production of mammary cancer in the rat." Cancer Res 31(2): 166-168.
Shao, C., M. Folkard, et al. (2008). "Role of TGF-beta1 and nitric oxide in the bystander response of irradiated glioma cells." Oncogene 27(4): 434-440.
Sharma, V., L. B. Collins, et al. (2016). "Oxidative stress at low levels can induce clustered DNA lesions leading to NHEJ mediated mutations." Oncotarget 7(18): 25377-25390.
Shellabarger, C. J., J. P. Stone, et al. (1976). "Synergism between neutron radiation and diethylstilbestrol in the production of mammary adenocarcinomas in the rat." Cancer research 36(3): 1019-1022.
Sinha, D. and T. L. Dao (1974). "A Direct Mechanism of Mammary Carcinogenesis Induced by 7,12-Dimethylbenz[a]anthracene2." JNCI: Journal of the National Cancer Institute 53(3): 841-846.
Sinha, D. and T. L. Dao (1977). "Hyperplastic alveolar nodules of the rat mammary gland: tumor-producing capability in vivo and in vitro." Cancer letters 2(3): 153-160.
Snijders, A. M., F. Marchetti, et al. (2012). "Genetic differences in transcript responses to low-dose ionizing radiation identify tissue functions associated with breast cancer susceptibility." PLoS One 7(10): e45394.
Soler, D., J. Pampalona, et al. (2009). "Radiation sensitivity increases with proliferation-associated telomere dysfunction in nontransformed human epithelial cells." Aging Cell 8(4): 414-425.
Solleveld, H. A., M. J. van Zwieten, et al. (1986). "Effects of X-irradiation, ovariohysterectomy and estradiol-17 beta on incidence, benign/malignant ratio and multiplicity of rat mammary neoplasms--a preliminary report." Leuk Res 10(7): 755-759.
Sourisseau, T., K. J. Harrington, et al. (2011). "Changes in tumor tissue organization in collagen-I sensitize cells to ionizing radiation in an ex vivo model of solid mammary tumor growth and local invasion." Cell Cycle 10(22): 3979-3981.
Sprung, C. N., A. Ivashkevich, et al. (2015). "Oxidative DNA damage caused by inflammation may link to stress-induced non-targeted effects." Cancer Lett 356(1): 72-81.
Stanicka, J., E. G. Russell, et al. (2015). "NADPH oxidase-generated hydrogen peroxide induces DNA damage in mutant FLT3-expressing leukemia cells." The Journal of biological chemistry 290(15): 9348-9361.
Stevens, C. R., N. Bucurenci, et al. (1992). "Application of methionine as a detector molecule for the assessment of oxygen radical generation by human neutrophils and endothelial cells." Free Radic Res Commun 17(2): 143-154.
Stratton, M. R., P. J. Campbell, et al. (2009). "The cancer genome." Nature 458(7239): 719-724.
Studebaker, A. W., G. Storci, et al. (2008). "Fibroblasts isolated from common sites of breast cancer metastasis enhance cancer cell growth rates and invasiveness in an interleukin-6-dependent manner." Cancer Res 68(21): 9087-9095.
Suman, S., M. D. Johnson, et al. (2012). "Exposure to ionizing radiation causes long-term increase in serum estradiol and activation of PI3K-Akt signaling pathway in mouse mammary gland." International journal of radiation oncology, biology, physics 84(2): 500-507.
Tang, J., I. Fernandez-Garcia, et al. (2014). "Irradiation of juvenile, but not adult, mammary gland increases stem cell self-renewal and estrogen receptor negative tumors." Stem Cells 32(3): 649-661.
Tao, L., D. Xiang, et al. (2017). "Induced p53 loss in mouse luminal cells causes clonal expansion and development of mammary tumours." Nat Commun 8: 14431.
Tsai, K. K., E. Y. Chuang, et al. (2005). "Cellular mechanisms for low-dose ionizing radiation-induced perturbation of the breast tissue microenvironment." Cancer Res 65(15): 6734-6744.
Ullrich, R. L. and R. J. Preston (1991). "Radiation induced mammary cancer." Journal of radiation research 32 Suppl 2: 104-109.
Umesako, S., K. Fujisawa, et al. (2005). "Atm heterozygous deficiency enhances development of mammary carcinomas in p53 heterozygous knockout mice." Breast cancer research : BCR 7(1): R164-170.
Unger, K., J. Wienberg, et al. (2010). "Novel gene rearrangements in transformed breast cells identified by high-resolution breakpoint analysis of chromosomal aberrations." Endocrine-related cancer 17(1): 87-98.
Vandin, F., E. Upfal, et al. (2012). "De novo discovery of mutated driver pathways in cancer." Genome research 22(2): 375-385.
Vogelstein, B., N. Papadopoulos, et al. (2013). "Cancer genome landscapes." Science 339(6127): 1546-1558.
Wang, J., F. Su, et al. (2011). "Mechanisms of increased risk of tumorigenesis in Atm and Brca1 double heterozygosity." Radiat Oncol 6: 96.
Wang, T. J., C. C. Wu, et al. (2015). "Induction of Non-Targeted Stress Responses in Mammary Tissues by Heavy Ions." PLoS One 10(8): e0136307.
Wang, Y., J. Waters, et al. (2014). "Clonal evolution in breast cancer revealed by single nucleus genome sequencing." Nature 512(7513): 155-160.
Welsch, C. W., M. Goodrich-Smith, et al. (1981). "Effect of an estrogen antagonist (tamoxifen) on the initiation and progression of gamma-irradiation-induced mammary tumors in female Sprague-Dawley rats." European journal of cancer & clinical oncology 17(12): 1255-1258.
Winyard, P. G., S. P. Faux, et al. (1992). "Bleomycin-induced unscheduled DNA synthesis in non-permeabilized human and rat hepatocytes is not paralleled by 8-oxo-7,8-dihydrodeoxyguanosine formation." Biochem Pharmacol 44(7): 1255-1260.
Yang, H., V. Anzenberg, et al. (2007). "The time dependence of bystander responses induced by iron-ion radiation in normal human skin fibroblasts." Radiation research 168(3): 292-298.
Yang, H., N. Asaad, et al. (2005). "Medium-mediated intercellular communication is involved in bystander responses of X-ray-irradiated normal human fibroblasts." Oncogene 24(12): 2096-2103.
Yang, T.-H., L. M. Craise, et al. (1992). "Chromosomal changes in cultured human epithelial cells transformed by low- and high-LET radiation." Adv Space Res 12(2-3): 127-136.
Yang, T. C., K. A. Georgy, et al. (1997). "Initiation of oncogenic transformation in human mammary epithelial cells by charged particles." Radiat Oncol Investig 5(3): 134-138.
Yang, X. R., J. K. Killian, et al. (2015). "Characterization of genomic alterations in radiation-associated breast cancer among childhood cancer survivors, using comparative genomic hybridization (CGH) arrays." PLoS One 10(3): e0116078.
Yates, L. R., M. Gerstung, et al. (2015). "Subclonal diversification of primary breast cancer revealed by multiregion sequencing." Nat Med 21(7): 751-759.
Yu, Y., R. Okayasu, et al. (2001). "Elevated breast cancer risk in irradiated BALB/c mice associates with unique functional polymorphism of the Prkdc (DNA-dependent protein kinase catalytic subunit) gene." Cancer Res 61(5): 1820-1824.
Zhang, P., A. Lo, et al. (2015). "Identification of genetic loci that control mammary tumor susceptibility through the host microenvironment." Sci Rep 5: 8919.
Zhang, Q., L. Zhu, et al. (2017). "Ionizing radiation promotes CCL27 secretion from keratinocytes through the cross talk between TNF-alpha and ROS." J Biochem Mol Toxicol 31(3).
Zhou, H., V. N. Ivanov, et al. (2005). "Mechanism of radiation-induced bystander effect: role of the cyclooxygenase-2 signaling pathway." Proceedings of the National Academy of Sciences of the United States of America 102(41): 14641-14646.
Zhou, H., V. N. Ivanov, et al. (2008). "Mitochondrial function and nuclear factor-kappaB-mediated signaling in radiation-induced bystander effects." Cancer Res 68(7): 2233-2240.